CENPH: innate immunity interactions
Curated in InnateDB. Organism: Homo sapiens.

CENPH interacts with ELAVL1 (physical association; CENPH rna). anti bait coimmunoprecipitation, epithelial cell, cervical cell line, PMID 19322201